MNXR159116: Lecithin-Cholesterol Acyltransferase, Formation of 1-Pentadecanoylglycerophosphocholine

Reaction: Cholesterol ester (from FULLR2) + 1-pentadecanoyl-sn-glycero-3-phosphocholine = cholesterol + phosphatidylcholine(1+)
Not balanced or not checked.

The same reaction in each source database:
- BiGG LCAT29e (Lecithin-Cholesterol Acyltransferase, Formation of 1-Pentadecanoylglycerophosphocholine): Cholesterol ester (from FULLR2) + 1-Pentadecanoylglycerophosphocholine, Sn1-Lpc (15:0) = Chsterol c + Phosphatidylcholine (homo sapiens)
